arabinofuranose-galactofuranosyl(30)-rhamanosyl-N-acetylglucosamyl-undecaprenyl diphosphate (M tb) (cpd15927) in ModelSEED biochemistry

formula C254H423NO171P2, charge -2, mass 6283.0

BiGG agalfragund

Formed in:
- decaprenylphosphoryl-beta-D-arabinofuranose + galactofuranosyl(30)-rhamanosyl-N-acetylglucosamyl-undecaprenyl diphosphate (M tb) <=> arabinofuranose-galactofuranosyl(30)-rhamanosyl-N-acetylglucosamyl-undecaprenyl diphosphate (M tb) + (E,E,E,E,E,E,E,Z,Z) decaprenyl phosphate (rxn10690)
Consumed in:
- arabinofuranose-galactofuranosyl(30)-rhamanosyl-N-acetylglucosamyl-undecaprenyl diphosphate (M tb) + arabinan complex (Mtb) <=> H2O + arabinan-arabinofuranose-galactofuranosyl(30)-rhamanosyl-N-acetylglucosamyl-undecaprenyl diphosphate (M tb) (rxn10695)